Possible Homo sapiens genes, matched automatically to the figure's text: RNASEL, RNASE1, FADD, BAD, BAX, FAS

Caption: How both apoptotic death and immunity may be triggered by dsRNA. The cellular ‘death-inducing’ events after exposure to dsRNA – following virus infection or vaccination – include the RNaseL and PKR pathways, which destroy mRNA and stop translation, respectively. Though the mechanisms are not fully known, apoptosis is induced in part by enhancing efficiency in the transmission of death signals through the adaptor, FADD, and enhanced activity of the death-induced signaling complex (DISC) [,]. Two proapoptotic members of the Bcl-2 family, Bad and Bax, are also induced. The PKR pathway can be activated (phosphorylated; this is indicated by the asterisks) by an endogenous gene product called Pact or inhibited by a variety of viral and cellular inhibitors that can act at a number of points in the pathway; these are summarized in []. Activated PKR also induces NF-κB and a variety of molecules that facilitate T cell recognition of infected targets (red box). LPS, lipopolysaccharide; syn., sythetase; TAP, transporter associated with antigen processing.
Paper: Building better vaccines: how apoptotic cell death can induce inflammation and activate innate and adaptive immunity. Nicholas P Restifo. Curr Opin Immunol. ;12(5):597-603. PMC1955758, F2
Pathway figure: How both apoptotic death and immunity may be triggered by dsRNA
